Text mining of the figure suggests these Homo sapiens genes: CTNNB1, SNAI2, SNAI1, TGFB1

Caption: Platelets promote the EMT of breast cancer cell via surface integrin α2β1-mediated direct contacting. Surface integrin α2β1 mediated the direct contact between the MCF-7 cells and the platelet and promotes the activation of Wnt-β-catenin signaling pathway in MCF-7 cells. The activated Wnt-β-catenin signaling enhances the transcription of tgfb1, thereby promotes TGF-β1 secretion and the activation of the TGF-β1/pSmad3 pathway. Both β-catenin and the interaction of β-catenin and pSmad3 enhance the transcription of Snail and Slug, which are critical for the expression of EMT markers, thus promoting breast cancer metastasis
Paper: Platelets promote breast cancer cell MCF-7 metastasis by direct interaction: surface integrin α2β1-contacting-mediated activation of Wnt-β-catenin pathway. Xiao-xiao Zuo, et al. Cell Commun Signal. 2019;17:142. PMC6836423, F7
Pathway figure: Platelets promote the EMT of breast cancer cell via surface integrin A2B1-mediated direct contacting
